Glycolysis in Mycobacterium bovis (strain BCG / Pasteur 1173P2)

Class: Carbohydrate degradation

Sub-pathway: D-glyceraldehyde 3-phosphate and glycerone phosphate from D-glucose
Step 2 of 4: Glucose-6-phosphate isomerase, gene pgi (BCG_1000c), UniProt A1KH80, EC 5.3.1.9
  alpha-D-glucose 6-phosphate = beta-D-fructose 6-phosphate [RHEA:11816]
  Location: Cytoplasm
  Function: Catalyzes the reversible isomerization of glucose-6-phosphate to fructose-6-phosphate.
  Evidence for the pathway: by sequence model

Sub-pathway: D-glyceraldehyde 3-phosphate from glycerone phosphate
Step 1 of 1: Triosephosphate isomerase, gene tpiA (BCG_1499), UniProt A1KIM7, EC 5.3.1.1
  D-glyceraldehyde 3-phosphate = dihydroxyacetone phosphate [RHEA:18585]
  Location: Cytoplasm
  Evidence for the pathway: by sequence model

Sub-pathway: pyruvate from D-glyceraldehyde 3-phosphate
Step 1 of 5: Glyceraldehyde-3-phosphate dehydrogenase, gene gap (BCG_1497), UniProt A0A0H3MAB5, EC 1.2.1.12
  D-glyceraldehyde 3-phosphate + phosphate + NAD(+) = (2R)-3-phospho-glyceroyl phosphate + NADH + H(+) [RHEA:10300]
  Location: Cytoplasm
  Evidence for the pathway: curator inference
Step 2 of 5: Phosphoglycerate kinase, gene pgk (BCG_1498), UniProt A1KIM6, EC 2.7.2.3
  (2R)-3-phosphoglycerate + ATP = (2R)-3-phospho-glyceroyl phosphate + ADP [RHEA:14801]
  Location: Cytoplasm
  Evidence for the pathway: by sequence model
Step 3 of 5: 2,3-bisphosphoglycerate-dependent phosphoglycerate mutase, gene gpmA (BCG_0530), UniProt A1KFW3, EC 5.4.2.11
  (2R)-2-phosphoglycerate = (2R)-3-phosphoglycerate [RHEA:15901]
  Evidence for the pathway: by sequence model
Step 4 of 5: Enolase, gene eno (BCG_1080), UniProt A1KHG1, EC 4.2.1.11
  (2R)-2-phosphoglycerate = phosphoenolpyruvate + H2O [RHEA:10164]
  Cofactors: Mg(2+)
  Location: Cytoplasm. Secreted. Cell surface
  Function: Catalyzes the reversible conversion of 2-phosphoglycerate (2-PG) into phosphoenolpyruvate (PEP). It is essential for the degradation of carbohydrates via glycolysis.
  Evidence for the pathway: by sequence model
